Pathway: L-threonine biosynthesis
Organism: Methylocella silvestris (strain DSM 15510 / CIP 108128 / LMG 27833 / NCIMB 13906 / BL2)

Class: Amino-acid biosynthesis

Sub-pathway: L-threonine from L-aspartate
Step 4 of 5: Homoserine kinase, gene thrB (Msil_1259), UniProt B8EPM3, EC 2.7.1.39
  L-homoserine + ATP = O-phospho-L-homoserine + ADP + H(+) [RHEA:13985]
  Evidence for the pathway: by sequence model
